geranylgeranyl pyrophosphate
organism not stated, Comparative Toxicogenomics Database, MeSH C002963

Geranylgeranyl pyrophosphate results in decreased activity of protein:
- NR1H3 (PMID 28736281)

Interactions in context:
- geranylgeranyl pyrophosphate inhibits the reaction [cerivastatin results in increased expression of CDKN1A] (PMID 11950701)
- geranylgeranyl pyrophosphate inhibits the reaction [cerivastatin results in decreased localization of RHOA protein] (PMID 11950701)

Effects on cell and tissue processes:
- geranylgeranyl pyrophosphate inhibits the reaction [cerivastatin results in decreased cell population proliferation], in Endothelial Cells (PMID 11950701)
